Exercise-induced circadian regulation
Organism: Homo sapiens. WikiPathways WP410.
Classified as: cell of skeletal muscle; regulatory pathway

Human genes regulated in the diurnal comparison with orthologues that display circadian regulation in mouse heart and liver (Panda 2002, Storch 2002), and SCN (Panda 2002). The 608 significantly regulated (P < 0.05) hSkM genes identified in the diurnal comparison (0800 h and 2000 h) were subjected to an additional statistical filter of absolute fold change > 20% (n = 239) and linked to mouse circadianally regulated orthologues. This pathway represents the resultant 44 putative hSkM circadianally regulated genes; L, promoter for the light-responsive element; E, E-box (Clock/Bmal1 promoter). Orthologue information is denoted to the left of the gene boxes: mHrts and mLvrs, mouse orthologue was circadianally regulated as described  (Storch 2002) in mouse heart or liver, respectively; mLvrp and mSCNp, mouse orthologue was diurnally regulated as described (Panda 2002) in mouse liver or SCN, respectively.
Based on Zambon et al, Genome Biol. 2003;4(10):R61.

Proteins on this pathway have targeted assays available via the CPTAC Assay Portal

Interactions:
- CRY1 [nucleus] leads to CRY1
- CRY2 [nucleus] leads to CRY2
- CRY2:CRY1:PER2:PER1 complex inhibits (CLOCK, ARNTL (BMAL1))
- E-Box [nucleus] -> PER1 [nucleus] (transcription/translation)
- PER1 [nucleus] leads to PER1
- E-Box [nucleus] -> PER2 [nucleus] (transcription/translation)
- PER2 [nucleus] leads to PER2

Also drawn, without a connecting line: HERPUD1; UCP3; PPP2CB; GSTM3; CAST (ERC2); UGP2; PSMA4; AZIN1; CLDN5; SUMO1; PIGF; PPP1R3C; TUBB3; GFRA1; HLA-DMA; MAP3K7IP2 (TAB2); HSPA8; QKI; DNAJA1; SUMO3; BTG1; GSTP1; EIF4G2; NCKAP1; TOB1; VAPA; MYF6 [nucleus]; G0S2; GENX-3414 (STBD1); CEBPB [nucleus]; DAZAP2; NR1D2 [nucleus]; IDI1; RBPMS [nucleus]; KLF9 [nucleus]; HIST1H2BN (H2BC15) [nucleus]; ETV6 [nucleus]; PURA [nucleus]; NCOA4 [nucleus]; SF3A3 [nucleus]; CBX3 [nucleus]; ZFR [nucleus]

Genes and proteins (48): ZFR, NCKAP1, CLDN5, CRY1, HLA-DMA, STBD1, PPP2CB, GFRA1, CEBPB, HERPUD1, HSPA8, ERC2, QKI, TUBB3, VAPA, TOB1, PER1, DAZAP2, MYF6, IDI1, KLF9, GSTP1, CRY2, BTG1, GSTM3, PPP1R3C, NCOA4, CLOCK, SUMO1, RBPMS, PURA, PIGF, NR1D2, PSMA4, BMAL1, UGP2, SUMO3, TAB2, SF3A3, EIF4G2, DNAJA1, PER2, H2BC15, UCP3, CBX3, G0S2, ETV6, AZIN1

Diagram labels: Protein modification; Metabolism; mHrts Lvrsp; mHrts; mLvrp mSCNp; mLvrs; Structural / cytoskeleton; mHrts mLvrs,p; mSCNp; mLvrs,p; Signaling; Chaperone; mHrts mLvrs; mHrts mLvrs, mSCNp; mLvrp; Other; Cell Cycle; Nucleus; mLvrs,p SCNp; Transcription; mHrts mLvrp; DNA/RNA binding; mHrts mLvrs,p mSCNp
Notes on components:
- QKI: 95096 at (mouse)
References:
- Panda S et al. (2002) Coordinated transcription of key pathways in the mouse by the circadian clock. Cell. PMID 12015981
- Storch KF et al. (2002) Extensive and divergent circadian gene expression in liver and heart. Nature. PMID 11967526
- Zambon AC et al. (2003) Time- and exercise-dependent gene regulation in human skeletal muscle. Genome Biol. PMID 14519196